Molecular mechanisms underlying sarcopenia
Latest Updates on Sarcopenia and Cachexia: Insights from the 17th Sarcopenia, Cachexia, and Wasting Disorders Conference. Hyunwoo Park, et al. J Bone Metab. 2025;32(3). PMC12444086, F1

Molecular mechanisms underlying sarcopenia. Macroautophagy and YouTH Optimizer (Mytho) plays a dual role in muscle health. Acute Mytho knockdown during conditions such as starvation or cancer cachexia mitigates muscle atrophy and preserves muscle function. Prolonged knockdown leads to pathological hypertrophy due to chronic mechanistic target of rapamycin complex 1 (mTORC1) activation and reduced autophagosome formation, resulting in mitochondrial dysfunction. Activation of the ectodysplasin A2 receptor (EDA2R)-nuclear factor-κB-inducing kinase (NIK) pathway accelerates muscle degradation by upregulating E3 ubiquitin ligases atrogin-1 and muscle ring finger 1 (MuRF1), while HECD1 stabilizes sarcomeric proteins like nebulin and its dysregulation causes sarcomeric instability and nemaline myopathy

Automatic matches of the figure's words to Homo sapiens gene names (unchecked): EDA2R, KLHL4, NEB, KLHL41
